FAD biosynthesis in Methanohalobium evestigatum (strain ATCC BAA-1072 / DSM 3721 / NBRC 107634 / OCM 161 / Z-7303)

Class: Cofactor biosynthesis

Sub-pathway: FAD from FMN
Step 1 of 1: FAD synthase, gene ribL (Metev_1061), UniProt D7E8Z9, EC 2.7.7.2
  FMN + ATP + H(+) = FAD + diphosphate [RHEA:17237]
  Cofactors: a divalent metal cation
  Function: Catalyzes the transfer of the AMP portion of ATP to flavin mononucleotide (FMN) to produce flavin adenine dinucleotide (FAD) coenzyme.
  Evidence for the pathway: by sequence model
